Reaction: PMF [side 1] + D-aspartate [side 1] = PMF [side 2] + D-aspartate [side 2]
Mass and charge balanced. Transport between compartments.
Compounds:
- PMF (MNXM01; mnx:PMF), H, charge 1, SMILES [H+]
- D-aspartate (MNXM1364496; chebi:29990), C4H6NO4, charge -1, SMILES [NH3+][C@H](CC(=O)[O-])C(=O)[O-]

The same reaction in each source database:
- ModelSEED: H+ [outside] + D-Aspartate [outside] = H+ [inside] + D-Aspartate [inside]

Names: D-Aspartate transport via proton symport; D-Aspartate transport in/out via proton symport; D-Aspartate transport in/out via proton symport (periplasm); ASPDt2pp

Source identifiers: ModelSEED rxn12530, ModelSEED rxn30249
MetaNetX MNXR137053
